MNXR176271: UDP-Gal:glucosylceramide beta1->4galactosyltransferase

Reaction: UDP (MNXM1102128) + Lactosyl-Ceramides (MNXM527861) = UDP-alpha-D-galactose (MNXM1104754) + Glucosyl-Cermaides (MNXM525954)
Not balanced or not checked.
Compounds:
- UDP (MNXM1102128; chebi:58223), C9H11N2O12P2, charge -3, SMILES O=C1C=CN([C@@H]2O[C@H](COP(=O)([O-])OP(=O)([O-])[O-])[C@@H](O)[C@H]2O)C(=O)N1
- Lactosyl-Ceramides (MNXM527861; seedM:cpd27394), C31H56NO13*, charge 0, SMILES [*]C(=O)N[C@@H](CO[C@@H]1O[C@H](CO)[C@@H](O[C@@H]2O[C@H](CO)[C@H](O)[C@H](O)[C@H]2O)[C@H](O)[C@H]1O)[C@H](O)/C=C/CCCCCCCCCCCCC
- UDP-alpha-D-galactose (MNXM1104754; chebi:66914), C15H22N2O17P2, charge -2, SMILES O=C1C=CN([C@@H]2O[C@H](COP(=O)([O-])OP(=O)([O-])O[C@H]3O[C@H](CO)[C@H](O)[C@H](O)[C@H]3O)[C@@H](O)[C@H]2O)C(=O)N1
- Glucosyl-Cermaides (MNXM525954; seedM:cpd27169), C25H46NO8*, charge 0, SMILES [*]C(=O)N[C@@H](CO[C@@H]1O[C@H](CO)[C@@H](O)[C@H](O)[C@H]1O)[C@H](O)/C=C/CCCCCCCCCCCCC
EC numbers: 2.4.1.274 (glucosylceramide beta-1,4-galactosyltransferase)

The same reaction in each source database:
- ModelSEED rxn22401 (UDP-Gal:glucosylceramide beta1->4galactosyltransferase; 1-4 galactosyltransferase; GalT-2 (misleading); RXN-12119.c; UDP-galactose:beta-D-glucosyl-(1<->1)-ceramide beta-1,4-galactosyltransferase; glucosylceramide beta-1,4-galactosyltransferase; lactosylceramide synthase; uridine diphosphate-galactose:glucosyl ceramide, beta): UDP-galactose + Glucosyl-Cermaides = UDP + Lactosyl-Ceramides
